Synechococcus elongatus PCC 7942: enzymatic reactions outside pathways, EC 1.14

Source: SynelCyc

Reactions:
- L-proline + 2-oxoglutarate + oxygen => trans-4-hydroxy-L-proline + succinate + CO2 (EC 1.14.11; RXN490-3641)
   enzyme: Prolyl 4-hydroxylase, encoded by phyA2 (SYNPCC7942_2480), phyA1 (SYNPCC7942_0015)
- 2-octaprenylphenol + oxygen + NADPH + H+ => 3-(all-trans-octaprenyl)benzene-1,2-diol + H2O + NADP+ (EC 1.14.13; 2-OCTAPRENYLPHENOL-HYDROX-RXN)
   enzyme: 2-octaprenylphenol hydroxylase, encoded by ubiB2 (SYNPCC7942_0868); located in membrane; evidence: computational
   enzyme: 2-octaprenylphenol hydroxylase, encoded by ubiB1 (SYNPCC7942_0708); evidence: computational
- a [procollagen]-L-proline + 2-oxoglutarate + oxygen => a [procollagen] trans 4-hyroxy-L-proline + succinate + CO2 (EC 1.14.11.2; 1.14.11.2-RXN)
   enzyme: prolyl 4-hydroxylase, encoded by phyA1 (SYNPCC7942_0015)
- all-trans-β-carotene + 2 NADH + 2 H+ + 2 oxygen => zeaxanthin + 2 NAD+ + 2 H2O (EC 1.14.13.129; RXN1F-152)
   enzyme: beta-carotene hydroxylase, encoded by crtZ (SYNPCC7942_2439); located in membrane
- 2 ferrocytochrome b5 + stearoyl-CoA + oxygen + 2 H+ => 2 ferricytochrome b5 + oleoyl-CoA + 2 H2O (EC 1.14.19.1; 1.14.19.1-RXN)
   enzyme: Stearoyl-CoA 9-desaturase, encoded by desC (SYNPCC7942_2561); located in membrane
- plectaniaxanthin + oxygen + NAD(P)H + H+ => myxol + H2O + NAD(P)+ (EC 1.14.13; RXN-10646)
   enzyme: beta-carotene hydroxylase, encoded by crtZ (SYNPCC7942_2439); located in membrane
- an organic molecule + a reduced [NADPH-hemoprotein reductase] + oxygen => an alcohol + an oxidized [NADPH-hemoprotein reductase] + H2O (EC 1.14.14.1; UNSPECIFIC-MONOOXYGENASE-RXN)
   enzyme: cytochrome P450, encoded by SYNPCC7942_1367
- β-zeacarotene + oxygen + a reduced two electron carrier => hydroxy-β-zeacarotene + H2O + an oxidized electron carrier (EC 1.14.99; RXN-8039)
   enzyme: beta-carotene hydroxylase, encoded by crtZ (SYNPCC7942_2439); located in membrane
- 2-methoxy-6-(all-trans-octaprenyl)phenol + oxygen + NADPH + H+ => 2-methoxy-6-all trans-octaprenyl-2-methoxy-1,4-benzoquinol + H2O + NADP+ (EC 1.14.13; 2-OCTAPRENYL-6-METHOXYPHENOL-HYDROX-RXN)
   enzyme: 2-octaprenyl-6-methoxyphenol hydroxylase, encoded by ubiF (SYNPCC7942_2055); located in membrane; evidence: computational, PMID 15189570
